L-valine biosynthesis in Campylobacter curvus (strain 525.92)

Class: Amino-acid biosynthesis

Sub-pathway: L-valine from pyruvate
Step 2 of 4: Ketol-acid reductoisomerase (NADP(+)), gene ilvC (Ccur92_06960), UniProt A7GXQ8, EC 1.1.1.86
  (2R)-2,3-dihydroxy-3-methylbutanoate + NADP(+) = (2S)-2-acetolactate + NADPH + H(+) [RHEA:22068]
  (2R,3R)-2,3-dihydroxy-3-methylpentanoate + NADP(+) = (S)-2-ethyl-2-hydroxy-3-oxobutanoate + NADPH + H(+) [RHEA:13493]
  Cofactors: Mg(2+)
  Function: Involved in the biosynthesis of branched-chain amino acids (BCAA). Catalyzes an alkyl-migration followed by a ketol-acid reduction of (S)-2-acetolactate (S2AL) to yield (R)-2,3-dihydroxy-isovalerate. In the isomerase reaction, S2AL is rearranged via a Mg-dependent methyl migration to produce 3-hydroxy-3-methyl-2-ketobutyrate (HMKB). In the reductase reaction, this 2-ketoacid undergoes a metal-dependent reduction by NADPH to yield (R)-2,3-dihydroxy-isovalerate.
  Evidence for the pathway: by sequence model
Step 3 of 4: Dihydroxy-acid dehydratase, gene ilvD (Ccur92_00200), UniProt A7GVT2, EC 4.2.1.9
  (2R)-2,3-dihydroxy-3-methylbutanoate => 3-methyl-2-oxobutanoate + H2O [RHEA:24809]
  (2R,3R)-2,3-dihydroxy-3-methylpentanoate => (S)-3-methyl-2-oxopentanoate + H2O [RHEA:27694]
  Cofactors: [2Fe-2S] cluster, Mg(2+)
  Function: Functions in the biosynthesis of branched-chain amino acids. Catalyzes the dehydration of (2R,3R)-2,3-dihydroxy-3-methylpentanoate (2,3-dihydroxy-3-methylvalerate) into 2-oxo-3-methylpentanoate (2-oxo-3-methylvalerate) and of (2R)-2,3-dihydroxy-3-methylbutanoate (2,3-dihydroxyisovalerate) into 2-oxo-3-methylbutanoate (2-oxoisovalerate), the penultimate precursor to L-isoleucine and L-valine, respectively.
  Evidence for the pathway: by sequence model
